Intrauterine inflammation induced by alarmins
Characteristics, Epigenetics, and Management of Non-Infectious Preterm Birth—Sterile Intrauterine Inflammation and Idiopathic Preterm Birth. Vilmos Fulop, et al. Life (Basel). 2026 Jun;16(6). PMC13301139, F1

Intrauterine inflammation induced by alarmins. Alarmins (PAMPs, DAMPs) play a fundamental role in initiating the inflammatory cascade. These exogenous and endogenous danger signals are detected by certain cellular elements of the innate immune system (APCs: macrophages, dendritic cells) via membrane-bound and cytosolic pattern-recognition receptors. Sterile intrauterine inflammation is an inflammatory response triggered not by infection but by endogenous danger signals. These DAMPs activate the inflammatory cascade through PRRs—including TLRs—and this process contributes both to labor at term and to threatened preterm birth. In amniotic fluid during sterile inflammation, IL-1α and HMGB1 accumulate particularly, and their concentrations correlate with the risk of preterm birth. Alarmins can activate inflammasomes, which leads to the maturation of proinflammatory cytokines and to pyroptotic cell death, further amplifying inflammation. ASC specks detectable in amniotic fluid are markers of inflammasome activation and are also elevated in sterile preterm birth. Aging of the fetal membranes, oxidative stress, and cell damage cause further DAMP release, which activates the common final pathway of labor. HMGB1, S100 proteins, IL-1α, HSP70, cell-free DNA, and PAF are all alarmins whose levels have been shown to increase in threatened preterm birth. Abbreviations: PAMP—pathogen-associated molecular pattern; DAMP—damage-associated molecular pattern; APC—antigen-presenting cell; PRR—pattern recognition receptor; TLR—Toll-like receptor; IL—interleukin; HMGB1—high mobility group box 1; ASC—inflammasome adaptor protein; HSP70—heat shock protein 70; cfDNA—cell-free DNA; PAF—platelet-activating factor; NLRP—NOD-like receptor protein

Candidate Homo sapiens genes, from OCR of the figure and alias matching: TLR1, TLR2, TLR3, TLR4, TLR5, TLR6, TLR7, TLR8, TLR9, TLR10, NECTIN1, NR1I2, ATP6AP2, STS, PYCARD, HMGB1, APC, PROC, IL1A, IL1B, IL6, IL18
